JUN-FBW7-PRR7 complex
Homo sapiens, CORUM

PRR7 inhibits the ubiquitination of c-Jun by FBW7. This increases c-Jun-dependent transcriptional activity and promotes neuronal death.

Functions: regulation of JUN kinase activity
Cell line: HEK293 cells
Purification: pull down
Reference: PMID 27458189

Subunits (3):
- FBXW7 (F-box and WD repeat domain containing 7): F-box/WD repeat-containing protein 7
- JUN (Jun proto-oncogene, AP-1 transcription factor subunit): Transcription factor Jun
- PRR7 (proline rich 7, synaptic): Proline-rich protein 7
